MNXR207162: reaction in the MetaNetX namespace

Reaction: 3-Hydroxystearoyl-ACP (MNXM1563691) = (2E)-Octadecenoyl-ACP (MNXM1563692) + H2O (WATER)
Not balanced or not checked.

The same reaction in each source database:
- VMH r1315: 3-Hydroxystearoyl-ACP => Water + (2E)-Octadecenoyl-ACP
